Methylmalonate Semialdehyde Dehydrogenase Deficiency (SMP0125669)

Organism: Homo sapiens
Category: Metabolite Pathway / Disease

Summary:
Methylmalonate Semialdehyde Dehydrogenase Deficiency (MMSDH Deficiency; Aldehyde Dehydrogenase 6 Family, Member A1; ALDH6A1 Deficiency)is caused by a defect in methylmalonate semialdehyde dehydrogenase, which catalyzes the irreversible oxidative decarboxylation of malonate and methylmalonate semialdehydes to acetyl- and propionyl-CoA, respectively. A defect in methylmalonate semialdehyde dehydrogenase causes accumulation of 3-Aminoisobutyric acid, 3-Hydroxyisobutyric acid, 3-hydroxypropionic acid, beta-Alanine, lactate, and methylmalonic acid in urine. Symptoms include failure to thrive, large liver, mental and motor retardation and vomiting.

Proteins:
2-oxoisovalerate dehydrogenase subunit beta, mitochondrial (BCKDHB, P21953); 2-oxoisovalerate dehydrogenase subunit alpha, mitochondrial (BCKDHA, P12694); Dihydrolipoyl dehydrogenase, mitochondrial (DLD, P09622); Hydroxymethylglutaryl-CoA lyase, mitochondrial (HMGCL, P35914); Branched-chain-amino-acid aminotransferase, cytosolic (BCAT1, P54687)

References:
PMID 10947204, PMID 1527093, PMID 21104317, PMID 22326532, PMID 2365818, PMID 8651316, PMID 21844576, PMID 1420356, PMID 14702039, PMID 8406489, PMID 3693355, PMID 3278312, PMID 8617516, PMID 8440722, PMID 8692959